Pathway figure: Logical network-based drug-screening platform for Alzheimer’s disease representing pathological features of human brain organoids
Paper: A logical network-based drug-screening platform for Alzheimer’s disease representing pathological features of human brain organoids. Jong-Chan Park, et al. Nat Commun. 2021;12:280. PMC7804132, F1

Caption: To establish drug assessment platform for Alzheimer’s disease (AD), three steps were performed: (i) Generation of iPSC-derived organoids (iCOs) both from normal and sporadic AD (sAD) participants, and CRISPR-Cas9 ApoE4 isogenic lines were used. (ii) Systems biology-based AD pathway simulation; Signaling network construction, network model validation, and identification of control nodes steps were conducted. (iii) Validation of drugs from the simulation; FDA-approved drugs were used, and the degree of AD pathogenesis was quantified by the high-contents screening (HCS) imaging system. Approximately, 1300 organoids from 11 participants were used for the drug assessment platform. PiB Pittsburgh compound B, ApoE apolipoprotein E, ELISA enzyme-linked immunosorbent assay, Aβ beta-amyloid, p-tau phosphorylated tau.
